mannose degradation

Organism: Saccharomyces cerevisiae S288C
Source: YeastPathways SGD 22.5

Identifier: PWY3O-1743
Synonyms: manoscat
Pathway class: Sugars Degradation
Linked pathways: β-D-fructofuranose 6-phosphate -> glycolysis I (from glucose 6-phosphate)
References: PMID 17248750, 9878752, 17361015, 8403984, 7732723, 1377774

Summary:
Mannose is a fermentable six-carbon monosaccharide that can be utilized for carbon and energy in S. cerevisiae. It is also required for many important mannosylation reactions in the cell, including those involved in N-linked and O-linked glycosylation of proteins and synthesis of the lipid anchor glycosylphosphatidylinositol. In S. cerevisiae, utilization of mannose begins with its phosphorylation to mannose-6-phosphate (M6P) by hexokinase (Hxk1p or Hxk2p) or glucokinase (Glk1p). Although all three proteins can phosphorylate mannose, only HXK2 is highly expressed when yeast cells are grown on mannose as a carbon source. M6P can either be converted to GDP-mannose to support mannosylation reactions in the cell, or converted to fructose-6-phosphate (F6P) to fuel glycolysis. The conversion of M6P to F6P is reversible and catalyzed in both directions by mannose-6-phosphate isomerase (Pmi40p). When yeast cells are grown on mannose as the sole carbon source, PMI40 transcription increases 12-fold, likely in order to provide sufficient levels of F6P for glycolysis. In the absence of mannose, Pmi40p activity becomes is essential for growth, as it enables S. cerevisiae to synthesize M6P from glucose or other carbon sources of F6P.

References: [PMID 9878752][PMID 17361015][PMID 8403984][PMID 7732723][PMID 1377774]

Reaction steps:
1. reaction without a stored equation (RXN3O-9791)
2. D-mannopyranose 6-phosphate <=> β-D-fructofuranose 6-phosphate (EC 5.3.1.8; MANNPISOM-RXN)
   enzyme: mannose-6-phosphate isomerase, encoded by PMI40 (YER003C)

Genes (4): PMI40, HXK1, HXK2, GLK1
